# Gpc4
Organism: Mus musculus
Protein name: Glypican-4

Ligands in cell-cell communication lists:
1. Fgf2 (Fibroblast growth factor 2): listed by Baccin 2020, Cain 2020, CellTalkDB, ConnectomeDB2025, LIANA mouse consensus, NicheNet v1, OmniPath ligrecextra, Skelly 2018; inferred from the human pair; predicted; Cytokine; secreted ligand; curators' verdict: not expressed; PMID 11066092
2. Col18a1 (Collagen alpha-1(XVIII) chain): listed by Baccin 2020, Cain 2020, CellTalkDB, ConnectomeDB2025, LIANA mouse consensus, Skelly 2018; ecm ligand; curators' verdict: correct; PMID 11336704
3. Apoa1 (Apolipoprotein A-I): listed by NicheNet v1; predicted
4. Bpi (Bactericidal permeability-increasing protein): listed by ConnectomeDB2025; inferred from the human pair; PMID 18055828
5. D3Z556: listed by OmniPath ligrecextra; PMID 11336704
6. Fbrs (Probable fibrosin-1): listed by NicheNet v1; predicted
7. Lrrtm4 (Leucine-rich repeat transmembrane neuronal protein 4): listed by ConnectomeDB2025; inferred from the human pair; PMID 23911103
8. Wnt3a (Protein Wnt-3a): listed by NicheNet v1; predicted
9. Wnt5a (Protein Wnt-5a): listed by NicheNet v1; predicted